References for The Chlorhexadine Exporter (CHX) Family (TC 2.A.117)

Bolla, J.R., A.C. Howes, F. Fiorentino, and C.V. Robinson. (2020). Assembly and regulation of the chlorhexidine-specific efflux pump AceI. Proc. Natl. Acad. Sci. USA 117: 17011-17018.
Hassan, K.A., L.D. Elbourne, L. Li, H.K. Gamage, Q. Liu, S.M. Jackson, D. Sharples, A.B. Kolstø, P.J. Henderson, and I.T. Paulsen. (2015). An ace up their sleeve: a transcriptomic approach exposes the AceI efflux protein of Acinetobacter baumannii and reveals the drug efflux potential hidden in many microbial pathogens. Front Microbiol 6: 333.
Hassan, K.A., Q. Liu, L.D.H. Elbourne, I. Ahmad, D. Sharples, V. Naidu, C.L. Chan, L. Li, S.P.D. Harborne, A. Pokhrel, V.L.G. Postis, A. Goldman, P.J.F. Henderson, and I.T. Paulsen. (2018). Pacing across the membrane: the novel PACE family of efflux pumps is widespread in Gram-negative pathogens. Res. Microbiol. [Epub: Ahead of Print]
Hassan, K.A., Q. Liu, P.J. Henderson, and I.T. Paulsen. (2015). Homologs of the Acinetobacter baumannii AceI transporter represent a new family of bacterial multidrug efflux systems. mBio 6:.
Hassan, K.A., S.M. Jackson, A. Penesyan, S.G. Patching, S.G. Tetu, B.A. Eijkelkamp, M.H. Brown, P.J. Henderson, and I.T. Paulsen. (2013). Transcriptomic and biochemical analyses identify a family of chlorhexidine efflux proteins. Proc. Natl. Acad. Sci. USA 110: 20254-20259.
Hassan, K.A., V. Naidu, J.R. Edgerton, K.A. Mettrick, Q. Liu, L. Fahmy, L. Li, S.M. Jackson, I. Ahmad, D. Sharples, P.J.F. Henderson, and I.T. Paulsen. (2019). Short-chain diamines are the physiological substrates of PACE family efflux pumps. Proc. Natl. Acad. Sci. USA 116: 18015-18020.
Liu, Q., K.A. Hassan, H.E. Ashwood, H.K.A.H. Gamage, L. Li, B.C. Mabbutt, and I.T. Paulsen. (2018). Regulation of the aceI multidrug efflux pump gene in Acinetobacter baumannii. J Antimicrob Chemother 73: 1492-1500.